Hexosamine biosynthetic pathway and O-glycosylation with O-linked Beta-N-acetylglucosamine during pregnancy
O-GlcNAc Modification During Pregnancy: Focus on Placental Environment. Victor Vitorino Lima, et al. Front Physiol. 2018;9:1263. PMC6160872, F1

Hexosamine biosynthetic pathway and O-glycosylation with O-linked β-N-acetylglucosamine during pregnancy. (Pink rectangle) Around 3–5% of intracellular glucose is converted through the HBP to substrate for enzymes involved in the synthesis of UDP-GlcNAc, consequently leading to protein modification through O-GlcNAc. OGT catalyzes the addition of O-GlcNAc to proteins, whereas OGA removes O-GlcNAc from proteins. (Bigger figure) Under physiological conditions, O-GlcNAc modifications to intracellular proteins are essential for embryogenesis, promoting the function and viability of various cell types. This process may be disrupted under specific conditions, including hyperglycemia or OGA disruption, where an increase in O-GlcNAc is observed, with a consequent reduction in cell proliferation, impaired blastocyst formation and decreased embryo viability. Abbreviations: HBP, Hexosamine biosynthetic pathway; O-GlcNAc, glycosylation with O-linked β-N-acetylglucosamine; OGA, β-N-acetylglucosaminidase; OGT, O-GlcNAc transferase.

Text mining of the figure suggests these Mus musculus genes: oh, Ogt, Oga
